Organism: Methanococcus vannielii (strain ATCC 35089 / DSM 1224 / JCM 13029 / OCM 148 / SB)

Sub-pathway: AMP from adenine
Step 1 of 1: Adenine phosphoribosyltransferase, gene apt2 (Mevan_1531), UniProt A6USF2, EC 2.4.2.7
  AMP + diphosphate = 5-phospho-alpha-D-ribose 1-diphosphate + adenine [RHEA:16609]
  Location: Cytoplasm
  Function: Catalyzes a salvage reaction resulting in the formation of AMP, that is energically less costly than de novo synthesis.
  Evidence for the pathway: by sequence model

Pathway: AMP biosynthesis via salvage pathway (purine metabolism) in Methanococcus vannielii (strain ATCC 35089 / DSM 1224 / JCM 13029 / OCM 148 / SB).
